Organism: Nitratiruptor sp. (strain SB155-2)

Sub-pathway: (S)-tetrahydrodipicolinate from L-aspartate
Step 3 of 4: 4-hydroxy-tetrahydrodipicolinate synthase, gene dapA (NIS_0699), UniProt A6Q2V4, EC 4.3.3.7
  L-aspartate 4-semialdehyde + pyruvate = (2S,4S)-4-hydroxy-2,3,4,5-tetrahydrodipicolinate + H2O + H(+) [RHEA:34171]
  Location: Cytoplasm
  Evidence for the pathway: by sequence model
Step 4 of 4: 4-hydroxy-tetrahydrodipicolinate reductase, gene dapB (NIS_1548), UniProt A6Q596, EC 1.17.1.8
  (S)-2,3,4,5-tetrahydrodipicolinate + NAD(+) + H2O = (2S,4S)-4-hydroxy-2,3,4,5-tetrahydrodipicolinate + NADH + H(+) [RHEA:35323]
  (S)-2,3,4,5-tetrahydrodipicolinate + NADP(+) + H2O = (2S,4S)-4-hydroxy-2,3,4,5-tetrahydrodipicolinate + NADPH + H(+) [RHEA:35331]
  Location: Cytoplasm
  Function: Catalyzes the conversion of 4-hydroxy-tetrahydrodipicolinate (HTPA) to tetrahydrodipicolinate.
  Evidence for the pathway: by sequence model

Sub-pathway: LL-2,6-diaminopimelate from (S)-tetrahydrodipicolinate (succinylase route)
Step 1 of 3: 2,3,4,5-tetrahydropyridine-2,6-dicarboxylate N-succinyltransferase, gene dapD (NIS_1643), UniProt A6Q5J0, EC 2.3.1.117
  (S)-2,3,4,5-tetrahydrodipicolinate + succinyl-CoA + H2O = (S)-2-succinylamino-6-oxoheptanedioate + CoA [RHEA:17325]
  Location: Cytoplasm
  Function: Catalyzes the conversion of the cyclic tetrahydrodipicolinate (THDP) into the acyclic N-succinyl-L-2-amino-6-oxopimelate using succinyl-CoA.
  Evidence for the pathway: by sequence model
Step 3 of 3: Succinyl-diaminopimelate desuccinylase, gene dapE (NIS_1237), UniProt A6Q4D7, EC 3.5.1.18
  N-succinyl-(2S,6S)-2,6-diaminopimelate + H2O = (2S,6S)-2,6-diaminopimelate + succinate [RHEA:22608]
  Cofactors: Zn(2+), Co(2+)
  Function: Catalyzes the hydrolysis of N-succinyl-L,L-diaminopimelic acid (SDAP), forming succinate and LL-2,6-diaminopimelate (DAP), an intermediate involved in the bacterial biosynthesis of lysine and meso-diaminopimelic acid, an essential component of bacterial cell walls.
  Evidence for the pathway: by sequence model

Sub-pathway: DL-2,6-diaminopimelate from LL-2,6-diaminopimelate
Step 1 of 1: Diaminopimelate epimerase, gene dapF (NIS_0102), UniProt A6Q160, EC 5.1.1.7
  (2S,6S)-2,6-diaminopimelate = meso-2,6-diaminopimelate [RHEA:15393]
  Location: Cytoplasm
  Evidence for the pathway: by sequence model

Pathway: L-lysine biosynthesis via DAP pathway (amino-acid biosynthesis) in Nitratiruptor sp. (strain SB155-2).
